Padeliporfin Drug Metabolism (SMP0130621, PW132289)

Organism: Homo sapiens
Category: Metabolite Pathway / Metabolic

Description
Padeliporfin is a drug that is not metabolized by the human body as determined by current research and biotransformer analysis. Padeliporfin passes through the liver and is then excreted from the body mainly through the kidney.

Proteins
Solute carrier organic anion transporter family member 1B1 (SLCO1B1, Q9Y6L6)

Compounds and other labels in the diagram
Liver

References
PMID 29126136, PMID 10358072, PMID 10601278, PMID 10644574